2,4-Dibromophenol (cpd10220) in ModelSEED biochemistry

formula C6H4Br2O, charge 0, mass 252.0; SMILES Oc1ccc(Br)cc1Br; InChIKey FAXWFCTVSHEODL-UHFFFAOYSA-N

Synonyms: 2,4-DBP

KEGG C14521; MetaCyc CPD-20548; ChEBI 34238

Formed in:
- NADPH + O2 + 3 H+ + HBr + 3-bromo-4-hydroxybenzoate => 2 H2O + NADP + CO2 + 2,4-Dibromophenol (rxn40969)
- 2 NADPH + 2 O2 + 5 H+ + 4-Hydroxybenzoate + 2 HBr => 4 H2O + 2 NADP + CO2 + 2,4-Dibromophenol (rxn41625)
Consumed in:
- O2 + 2 H+ + 2 2,4-Dibromophenol + 2 Reduced-ferredoxins <=> 2 H2O + 2 Oxidized-ferredoxins + 3,3',5,5'-tetrabromo-2,2'-biphenyldiol (rxn41792, EC 1.14.19.M18)
- O2 + 2 H+ + 2,4-Dibromophenol + 2 Reduced-ferredoxins + 2,3,4-tribromo-1H-pyrrole <=> 2 H2O + 2 Oxidized-ferredoxins + pentabromopseudilin (rxn41934)
- O2 + 2,4-Dibromophenol + 2 Reduced-ferredoxins + 3,5-dibromobenzene-1,2-diol <=> 2 H2O + 2 Oxidized-ferredoxins + 2,6'OH-BDE80 (rxn43618)
- O2 + H+ + 2 2,4-Dibromophenol + 2 Reduced-ferredoxins <=> 2 H2O + 2 Oxidized-ferredoxins + 2'-OH-BDE68 (rxn44293)
- O2 + 3 H+ + 2 2,4-Dibromophenol + 4 Reduced-ferredoxins <=> 2 H2O + HBr + 4 Oxidized-ferredoxins + 2-bromo-4-(2,4-dibromophenoxy)phenol (rxn44442)
- O2 + 2 H+ + 2 2,4-Dibromophenol + 2 Reduced-ferredoxins <=> 2 H2O + 2 Oxidized-ferredoxins + 2,6-dibromo-4-(2,4-dibromophenoxy)phenol (rxn45419)
- O2 + 3 H+ + 2 2,4-Dibromophenol + 4 Reduced-ferredoxins <=> 2 H2O + HBr + 4 Oxidized-ferredoxins + 4',4,6-tribromo-2,2-biphenol (rxn46709)
- O2 + 2,4-Dibromophenol + 2 Reduced-ferredoxins + 3,5-dibromobenzene-1,2-diol <=> 2 H2O + 2 Oxidized-ferredoxins + 2,4-dibromo-6-(2,4-dibromo-6-hydroxyphenoxy)phenol (rxn47712)
- NADPH + O2 + H+ + HBr + 2,4-Dibromophenol => 2 H2O + NADP + 2,4,6-Tribromophenol (rxn48302)